Pathway figure: Canonical Wingless-type mouse mammary tumor virus (MMTV) integration site (Wnt) pathway and non-canonical Wnt/Ca2+ and Wnt/planar cell polarity (PCP) pathways [,,,,,]
Paper: Wnt/β-Catenin Signaling Pathway Governs a Full Program for Dopaminergic Neuron Survival, Neurorescue and Regeneration in the MPTP Mouse Model of Parkinson’s Disease. Bianca Marchetti. Int J Mol Sci. 2018 Dec;19(12):3743. PMC6321180, F1
Candidate Homo sapiens genes, from OCR of the figure and alias matching: ROR2, RYK, LRP5, GSK3B, APC, CDC42, RHOA

Caption: Schematic representation of canonical Wingless-type mouse mammary tumor virus (MMTV) integration site (Wnt) pathway and non-canonical Wnt/Ca2+ and Wnt/planar cell polarity (PCP) pathways [,,,,,]. (A) In the Wnt off state (i.e., in the absence of a Wnt ligand), cytoplasmic β-catenin is constantly degraded by the action of the Axin complex. Casein kinase 1 (CK1) and glycogen synthase kinase 3β (GSK-3β) sequentially phosphorylate the amino terminal region of β-catenin, resulting in β-catenin ubiquitination and proteasomal degradation (red box). In the Wnt on state, canonical Wnt/β-catenin pathway activation starts with Wnt binding Frizzled (Fzd) receptor and the co-receptor low-density lipoprotein receptor-related protein 5/6 (LRP5/6), which induces the recruitment of Dishevelled (Dvl) leading to the inhibition of the β-catenin destruction complex formed by Axin, adenomatous polyposis coli (APC), GSK-3β, and CK1. This inhibition causes the accumulation of β-catenin, which is no longer phosphorylated by the destruction complex. β-catenin then translocates to the nucleus where it activates transcription of Wnt target genes. (B) In the non-canonical Wnt/Ca2+pathway, the binding of Wnt to Fzd activates the heterotrimeric G-proteins. These signal through phospholipase C (PLC) and inositol 1,4,5-triphosphate (IP3) to induce the release of intracellular Ca2+ and the activation of protein kinase C (PKC) and Ca2+/calmodulin-dependent protein kinase II (CaMKII). Multiple interactions are possible between the targets of the Wnt/Ca2+ and the canonical Wnt/β-catenin pathway at different points. Additionally, Kny, Ror2, or Ryk receptors with Fzd receptors can activate c-Jun N-terminal kinase (JNK), promoting target gene expression through activator protein 1 (AP-1). In non-canonical Wnt/PCP pathway, Wnt proteins bind to Fzd, which activates small guanosine triphosphatases (GTPases) proteins Rho and Rac and c-Jun N-terminal kinase via Dvl. This interaction results in cytoskeletal regulation and involves polarized cell shape changes and cytoskeleton rearrangement.
